DUSP6: pathway-derived functional interactions
Reactome functional interaction network. Organism: Homo sapiens.

DUSP6 acts on [activation, catalysis] MAPK1, MAPK3.
DUSP6 acts on [activation] MAPK14, MAPK8.
DUSP6 acts on [catalysis] MAPK7.
DUSP6 is acted on by [expression control] FOXA1, FOXA2, GATA2.
DUSP6 is inhibited by (-) [inhibition] DUSP3, VRK3.